iECBD_1354: genome-scale metabolic model of Escherichia coli 'BL21-Gold(DE3)pLysS AG'
A model in the BiGG Models knowledgebase.

The model has 2748 reactions, 1952 metabolites and 1353 genes. Metabolites by compartment: cytosol 1092, periplasm 475, extracellular space 385.

Subsystems (reactions, genes):
- Extracellular exchange: 384, 0
- Transport, Inner Membrane: 329, 247
- Transport, Outer Membrane Porin: 271, 7
- Glycerophospholipid Metabolism: 246, 24
- Cofactor and Prosthetic Group Biosynthesis: 226, 178
- Alternate Carbon Metabolism: 192, 168
- Nucleotide Salvage Pathway: 140, 77
- Cell Envelope Biosynthesis: 133, 52
- Inorganic Ion Transport and Metabolism: 116, 78
- Lipopolysaccharide Biosynthesis / Recycling: 56, 43
- Membrane Lipid Metabolism: 52, 15
- Oxidative Phosphorylation: 50, 95
- Transport, Outer Membrane: 47, 25
- Arginine and Proline Metabolism: 41, 41
- Murein Recycling: 38, 29
- Unassigned: 27, 34
- Purine and Pyrimidine Biosynthesis: 26, 22
- Tyrosine, Tryptophan, and Phenylalanine Metabolism: 23, 24
- tRNA Charging: 22, 24
- Glycolysis/Gluconeogenesis: 22, 33
- Threonine and Lysine Metabolism: 19, 19
- Transport Outer Membrane Porin: 18, 4
- Valine, Leucine, and Isoleucine Metabolism: 16, 15
- Murein Biosynthesis: 15, 10
- Transport: 15, 14
- Cysteine Metabolism: 14, 25
- Citric Acid Cycle: 14, 21
- Methionine Metabolism: 14, 13
- Glycine and Serine Metabolism: 14, 14
- Nitrogen Metabolism: 13, 16
- Pyruvate Metabolism: 11, 39
- Pentose Phosphate Pathway: 11, 13
- Alanine and Aspartate Metabolism: 10, 13
- Histidine Metabolism: 10, 9
- Methylglyoxal Metabolism: 9, 8
- Folate Metabolism: 9, 10
- 4 hydroxyphenylacetate catabolism: 9, 8
- Reactions with no subsystem: 9, 9
- Anaplerotic Reactions: 8, 10
- Aromatic Acid Breakdown: 8, 10
- Intracellular demand: 7, 0
- Glutamate Metabolism: 6, 10
- Transport Inner Membrane: 6, 3
- Lipopolysaccharide Biosynthesis,  Recycling: 6, 3
- Exchange: 5, 5
- Transport; Inner Membrane: 5, 1
- Biomass and maintenance functions: 4, 2
- Glyoxylate Metabolism: 4, 4
- Alternate Carbon source: 3, 5
- Lysine Metabolism: 3, 3
- penicillin breakdown: 2, 4
- Lipopolysaccharide Biosynthesis Recycling: 2, 6
- Transport Outer Membrane: 1, 5
- Histidine metabolism: 1, 0
- Alternate Carbon metabolism: 1, 2
- Translation: 1, 1
- Tyrosine metabolism: 1, 1
- Tryptophan metabolism: 1, 1
- Benzoate degradation: 1, 1
- purine metabolism: 1, 1

Biomass reaction E. coli biomass objective function (iJO1366) - WT - with 53.95 GAM estimate: 0.000223 10-Formyltetrahydrofolate [cytosol] + 0.000223 2-Demethylmenaquinol 8 [cytosol] + 2.5e-05 [2Fe-2S] iron-sulfur cluster [cytosol] + 0.000248 [4Fe-4S] iron-sulfur cluster [cytosol] + 0.000223 5-Methyltetrahydrofolate [cytosol] + 0.000279 Acetyl-CoA [cytosol] + 0.000223 Adenosylcobalamin [cytosol] + 0.499149 L-Alanine [cytosol] + 0.000223 S-Adenosyl-L-methionine [cytosol] + 0.28742 L-Arginine [cytosol] + 0.234232 L-Asparagine [cytosol] + 0.234232 L-Aspartate [cytosol] + 54.12 ATP [cytosol] + 0.000116 Bis-molybdopterin guanine dinucleotide [cytosol] + 2e-06 Biotin [cytosol] + 0.004952 Calcium [cytosol] + 0.000223 Chorismate [cytosol] + 0.004952 Chloride [cytosol] + 0.002944 Cardiolipin (tetrahexadecanoyl, n-C16:0) [periplasm] + 0.00229 Cardiolipin (tetrahexadec-9-enoyl, n-C16:1) [periplasm] + 0.00118 Cardiolipin (tetraoctadec-11-enoyl, n-C18:1) [periplasm] + 0.000168 Coenzyme A [cytosol] + 2.4e-05 Co2+ [cytosol] + 0.008151 Core oligosaccharide lipid A [extracellular space] + 0.129799 CTP [cytosol] + 0.000674 Copper [cytosol] + 0.088988 L-Cysteine [cytosol] + 0.024805 DATP [cytosol] + 0.025612 DCTP [cytosol] + 0.025612 DGTP [cytosol] + 0.024805 DTTP [cytosol] + 0.000223 Enterochelin [cytosol] + 0.000223 Flavin adenine dinucleotide oxidized [cytosol] + 0.006388 Fe2+ [cytosol] + 0.007428 Iron (Fe3+) [cytosol] + 0.255712 L-Glutamine [cytosol] + 0.255712 L-Glutamate [cytosol] + 0.595297 Glycine [cytosol] + 0.154187 Glycogen [cytosol] + 0.000223 Reduced glutathione [cytosol] + 0.209121 GTP [cytosol] + 48.7529 H2O [cytosol] + 0.000223 Heme O [cytosol] + 0.092056 L-Histidine [cytosol] + 0.282306 L-Isoleucine [cytosol] + 0.18569 Potassium [cytosol] + 0.437778 L-Leucine [cytosol] + 3e-06 Lipoate (protein bound) [cytosol] + 0.333448 L-Lysine [cytosol] + 3.1e-05 Malonyl CoA [cytosol] + 0.149336 L-Methionine [cytosol] + 0.008253 Magnesium [cytosol] + 0.000223 5,10-Methylenetetrahydrofolate [cytosol] + 0.000658 Manganese [cytosol] + 7e-06 Molybdate [cytosol] + 7e-06 Molybdopterin cytosine dinucleotide [cytosol] + 7e-06 Molybdopterin guanine dinucleotide [cytosol] + 0.000223 Menaquinol 8 [cytosol] + 0.001345 Two linked disacharide tripeptide murein units (uncrosslinked, middle of chain) [periplasm] + 0.000605 Two disacharide linked murein units, tripeptide crosslinked tetrapeptide (A2pm->D-ala) (middle of chain) [periplasm] + 0.005381 Two linked disacharide tetrapeptide murein units (uncrosslinked, middle of chain) [periplasm] + 0.005448 Two disacharide linked murein units, tetrapeptide corsslinked tetrapeptide (A2pm->D-ala) (middle of chain) [periplasm] + 0.000673 Three disacharide linked murein units (tetrapeptide crosslinked tetrapeptide (A2pm->D-ala) & tetrapeptide corsslinked tetrapeptide (A2pm->D-ala)) (middle of chain) [periplasm] + 0.001787 Nicotinamide adenine dinucleotide [cytosol] + 4.5e-05 Nicotinamide adenine dinucleotide - reduced [cytosol] + 0.000112 Nicotinamide adenine dinucleotide phosphate [cytosol] + 0.000335 Nicotinamide adenine dinucleotide phosphate - reduced [cytosol] + 0.012379 Ammonium [cytosol] + 0.000307 Nickel [cytosol] + 0.012366 Phosphatidylethanolamine (dihexadecanoyl, n-C16:0) [cytosol] + 0.031798 Phosphatidylethanolamine (dihexadecanoyl, n-C16:0) [periplasm] + 0.009618 Phosphatidylethanolamine (dihexadec-9enoyl, n-C16:1) [cytosol] + 0.024732 Phosphatidylethanolamine (dihexadec-9enoyl, n-C16:1) [periplasm] + 0.004957 Phosphatidylethanolamine (dioctadec-11-enoyl, n-C18:1) [cytosol] + 0.012747 Phosphatidylethanolamine (dioctadec-11-enoyl, n-C18:1) [periplasm] + 0.005707 Phosphatidylglycerol (dihexadecanoyl, n-C16:0) [cytosol] + 0.004892 Phosphatidylglycerol (dihexadecanoyl, n-C16:0) [periplasm] + 0.004439 Phosphatidylglycerol (dihexadec-9-enoyl, n-C16:1) [cytosol] + 0.003805 Phosphatidylglycerol (dihexadec-9-enoyl, n-C16:1) [periplasm] + 0.002288 Phosphatidylglycerol (dioctadec-11-enoyl, n-C18:1) [cytosol] + 0.001961 Phosphatidylglycerol (dioctadec-11-enoyl, n-C18:1) [periplasm] + 0.180021 L-Phenylalanine [cytosol] + 0.000223 Protoheme [cytosol] + 0.214798 L-Proline [cytosol] + 0.03327 Putrescine [cytosol] + 0.000223 Pyridoxal 5'-phosphate [cytosol] + 0.000223 Ubiquinol-8 [cytosol] + 0.000223 Riboflavin [cytosol] + 0.209684 L-Serine [cytosol] + 0.000223 Siroheme [cytosol] + 0.004126 Sulfate [cytosol] + 0.006744 Spermidine [cytosol] + 9.8e-05 Succinyl-CoA [cytosol] + 0.000223 5,6,7,8-Tetrahydrofolate [cytosol] + 0.000223 Thiamine diphosphate [cytosol] + 0.246506 L-Threonine [cytosol] + 0.055234 L-Tryptophan [cytosol] + 0.133993 L-Tyrosine [cytosol] + 5.5e-05 Undecaprenyl diphosphate [cytosol] + 0.140101 UTP [cytosol] + 0.411184 L-Valine [cytosol] + 0.000324 Zinc [cytosol] => 53.95 ADP [cytosol] + 53.95 H+ [cytosol] + 53.9459 Phosphate [cytosol] + 0.749831 Diphosphate [cytosol]

Biomass reaction E. coli biomass objective function (iJO1366) - core - with 53.95 GAM estimate: 0.000223 10-Formyltetrahydrofolate [cytosol] + 2.6e-05 [2Fe-2S] iron-sulfur cluster [cytosol] + 0.000223 2-Octaprenyl-6-hydroxyphenol [cytosol] + 0.00026 [4Fe-4S] iron-sulfur cluster [cytosol] + 0.513689 L-Alanine [cytosol] + 0.000223 S-Adenosyl-L-methionine [cytosol] + 0.295792 L-Arginine [cytosol] + 0.241055 L-Asparagine [cytosol] + 0.241055 L-Aspartate [cytosol] + 54.1248 ATP [cytosol] + 0.000122 Bis-molybdopterin guanine dinucleotide [cytosol] + 2e-06 Biotin [cytosol] + 0.005205 Calcium [cytosol] + 0.005205 Chloride [cytosol] + 0.000576 Coenzyme A [cytosol] + 2.5e-05 Co2+ [cytosol] + 0.133508 CTP [cytosol] + 0.000709 Copper [cytosol] + 0.09158 L-Cysteine [cytosol] + 0.026166 DATP [cytosol] + 0.027017 DCTP [cytosol] + 0.027017 DGTP [cytosol] + 0.026166 DTTP [cytosol] + 0.000223 Flavin adenine dinucleotide oxidized [cytosol] + 0.006715 Fe2+ [cytosol] + 0.007808 Iron (Fe3+) [cytosol] + 0.26316 L-Glutamine [cytosol] + 0.26316 L-Glutamate [cytosol] + 0.612638 Glycine [cytosol] + 0.215096 GTP [cytosol] + 48.6015 H2O [cytosol] + 0.094738 L-Histidine [cytosol] + 0.290529 L-Isoleucine [cytosol] + 0.195193 Potassium [cytosol] + 0.019456 KDO(2)-lipid IV(A) [extracellular space] + 0.450531 L-Leucine [cytosol] + 0.343161 L-Lysine [cytosol] + 0.153686 L-Methionine [cytosol] + 0.008675 Magnesium [cytosol] + 0.000223 5,10-Methylenetetrahydrofolate [cytosol] + 0.000691 Manganese [cytosol] + 7e-06 Molybdate [cytosol] + 0.013894 Two disacharide linked murein units, pentapeptide crosslinked tetrapeptide (A2pm->D-ala) (middle of chain) [periplasm] + 0.001831 Nicotinamide adenine dinucleotide [cytosol] + 0.000447 Nicotinamide adenine dinucleotide phosphate [cytosol] + 0.013013 Ammonium [cytosol] + 0.000323 Nickel [cytosol] + 0.017868 Phosphatidylethanolamine (dihexadecanoyl, n-C16:0) [cytosol] + 0.045946 Phosphatidylethanolamine (dihexadecanoyl, n-C16:0) [periplasm] + 0.054154 Phosphatidylethanolamine (dihexadec-9enoyl, n-C16:1) [cytosol] + 0.02106 Phosphatidylethanolamine (dihexadec-9enoyl, n-C16:1) [periplasm] + 0.185265 L-Phenylalanine [cytosol] + 0.000223 Protoheme [cytosol] + 0.221055 L-Proline [cytosol] + 0.000223 Pyridoxal 5'-phosphate [cytosol] + 0.000223 Riboflavin [cytosol] + 0.215792 L-Serine [cytosol] + 0.000223 Siroheme [cytosol] + 0.004338 Sulfate [cytosol] + 0.000223 5,6,7,8-Tetrahydrofolate [cytosol] + 0.000223 Thiamine diphosphate [cytosol] + 0.253687 L-Threonine [cytosol] + 0.056843 L-Tryptophan [cytosol] + 0.137896 L-Tyrosine [cytosol] + 5.5e-05 Undecaprenyl diphosphate [cytosol] + 0.144104 UTP [cytosol] + 0.423162 L-Valine [cytosol] + 0.000341 Zinc [cytosol] => 53.95 ADP [cytosol] + 53.95 H+ [cytosol] + 53.9457 Phosphate [cytosol] + 0.773903 Diphosphate [cytosol]